MIRLET7D: innate immunity interactions
Curated in InnateDB. Organism: Homo sapiens.

MIRLET7D physically associates with the 3'UTR of IL13 (physical association; MIRLET7D RNA, IL13 DNA). split luciferase complementation, epithelial cell of lung, lung adenocarcinoma cell line, PMID 21616524
MIRLET7D physically associates with the 3'UTR of IL13 (physical association; MIRLET7D RNA, IL13 DNA). unspecified method, PMID 21616524